Candidate Homo sapiens genes, from OCR of the figure and alias matching: SNX1, FLOT1, BAK1

Caption: A current model of regulating the BRI1 abundance on the plasma membrane (PM). Newly synthesized BRI1 is translocated through the Sec61 translocon from the ER (endoplasmic reticulum)-associated ribosomes into the ER where it undergoes chaperone-assisted protein folding. Correctly folded BRI1 is exported into the Golgi to continue its secretory journey through the TGN (trans-Golgi network)/EE (early endosome) to be targeted on the PM (1), whereas the incorrectly/misfolded BRI1, such as its mutant variants bri1-5 and bri1-9, are retained in the ER by ERQC (ER quality control) for refolding and degradation via ERAD (ER-associated degradation) that involves retrotranslocation and cytosolic proteasome. The PM-localized BRI1 or BRI1/BAK1 heterodimer is presumably ubiquitinated by the PUB12/13 (plant U-box protein12/13) E3 ligases and undergoes constitutive CME (clathrin-mediated endocytosis)-mediated internalization (2) or ligand-induced CIE (clathrin-independent endocytosis)-mediated internalization (3). The endocytosed BRI1 at the TGN/EE could be packaged into ILVs (intraluminal vesicles) and delivered to the vacuole for degradation via ESCRT (endosomal sorting complex required for transport)-mediated biogenesis of MVBs (multivesicular bodies) and eventual MVB-vacuole fusion (4). Alternatively, the TGN/EE-localized BRI1 can be recycled back to the PM via retromer-mediated cargo selection, microtubule-assisted vesicle trafficking, and exocyst/SNARE (soluble N-ethylmaleimide-sensitive factor-attachment protein receptor)-involved exocytosis (5). The circled numbers indicate different secretion/trafficking routes. SNX1 (sorting nexin1) is one of the core retromer subunits, CLASP (cytoplasmic linker-associated protein) is a microtubule-associated protein, and ALIX (the Arabidopsis homolog of apoptosis-linked gene 2-interacting protein X) is a cytosolic ESCRT-associated protein.
Paper: Regulation of Three Key Kinases of Brassinosteroid Signaling Pathway. Juan Mao, et al. Int J Mol Sci. 2020 Jun;21(12):4340. PMC7352359, Figure 3
Pathway figure: Current model of regulating the BRI1 abundance on the plasma membrane (PM)
